Regulated entity: PRKAR1B
Type: protein
Organism: Homo sapiens
Identifier: P31321
Protein name: cAMP-dependent protein kinase type I-beta regulatory subunit

Curated causal relations that act on it:
3',5'-cyclic AMP (small molecule) down-regulates the activity of PRKAR1B by chemical inhibition.
  Evidence (PMID 26687711; Homo sapiens): Inactive PKA exists as a holoenzyme, comprised of two regulatory (R) subunits and two catalytic subunits . In the presence of cAMP, the holoenzyme becomes active by binding two cAMP molecules cooperatively to each R subunit, resulting in a conformational change in the R subunits, thus releasing the two C subunits to phosphorylate downstream targets

PJA2 (E3 ubiquitin-protein ligase Praja-2) destabilizes PRKAR1B by polyubiquitination.
  Evidence (PMID 21423175; Homo sapiens, HEK-293 cell): Praja2 controls the stability of PKA regulatory subunits. Praja2 ubiquitylates RIIα/β subunits. Subunits